Curated chemical-gene interactions, Comparative Toxicogenomics Database
Organism: Eobania vermiculata

The compound results in increased activity of protein:
- CAT, GOT1, GPT (PMID 1779124)

Compound: thiodicarb (MeSH C027971)
